RPS13
Organism: Homo sapiens

Complexes listed under this subunit:
- EIF3F, EIF3D, EIF3H, RPS17, RPSA, RPS27, EIF3E, RPS3A, RPS14, RPS13, RPS26, RPS28, EIF3A, EIF3M, EIF3C, EIF3K, EIF3L [PDB; PDB:8rg0]
- EIF3F, EIF3D, EIF3H, RPS17, RPSA, RPS2, RPS27, EIF3E, RPS3A, RPS7, RPS14, RPS13, RPS26, RPS21, EIF3A, EIF3M, EIF3C, EIF3K, EIF3L [PDB; PDB:6ybd]
- HT_SC_Cluster46: FBLL1, MPHOSPH10, NOP56, UTP20, FBL, RPS4Y1, RPS7, RPS13, RPS4X, NOP14, KRR1, BMS1, NGDN, RPS4Y2, EMG1, NOL10, NAT10, AATF, UTP6, NOP58, RBM19 [Compleat]
- TNF-alpha/Nf-kappa B signaling complex (RPL6, RPL30, RPS13, CHUK, DDX3X, NFKB2, NFKBIB, REL, IKBKG, NFKB1, MAP3K8, RELB, GLG1, NFKBIA, RELA, TNIP2,  GTF2I): DDX3X, CHUK, NFKB1, NFKBIA, MAP3K8, RPS13, RPL30, GTF2I, NFKB2, RELB, RPL6, RELA, REL, NFKBIB, TNIP2, GLG1, IKBKG [CORUM, Compleat; PMID 14743216]
- HT_SC_Cluster4: FBLL1, RTCA, MPHOSPH10, NOP56, WDR46, RRP9, UTP20, RSL1D1, FBL, RPS7, RPS8, RPS13, NOP14, TBL3, KRR1, BYSL, BMS1, WDR43, PWP2, RRP12, WDR75, DHX37, WDR36, UTP15, TFB1M, EMG1, UTP4, IMP4, CMSS1, MYBBP1A, NOL10, NOC4L, NAT10, HEATR1, NOL6, PNO1, DCAF13, IMP3, AATF, UTP6, DIMT1, WDR3, RCL1, DDX52, NOP58, UTP18 [Compleat]